# YrdX3 regulon

Organism: Gluconacetobacter diazotrophicus PAl 5
Source: RegPrecise 3
Regulator type: Transcription factor
Size: 8 genes in 1 operons
Method: comparative genomics reconstruction; positions are relative to the first gene's start codon

Regulated operons:
- Gdia_2618-COG388-COG2516-APA01_41640-COG2144-rfaG-Gdia_2624-trkA. Site: TTGTTTCC-(13)-TTGTATGG-(44)-TTGTATGG-(10)-CCATACAA at -160 (score 17.7). Genes: Gdia_2618: hypothetical protein; COG388 (Gdia_2619): Nitrilase/cyanide hydratase and apolipoprotein N-acyltransferase (EC 3.5.5.7); COG2516 (Gdia_2620): Biotin synthase-related radical SAM domain protein; APA01_41640 (Gdia_2621): GCN5-related N-acetyltransferase; COG2144 (Gdia_2622): AIR synthase related protein/Selenophosphate synthetase-related; rfaG (Gdia_2623): Glycosyltransferase; Gdia_2624: hypothetical protein; trkA (Gdia_2625): FAD dependent oxidoreductase.

Regulator family: GntR/MocR
Regulator locus tag: Gdia_2617
Regulog: YrdX3 - Rhodospirillales
